lolC, lipoprotein-releasing system transmembrane protein (Escherichia coli K-12)

Lipid-related gene in the LIPID MAPS Proteome Database (LMP007779). Gene ID 945673. UniProt P0ADC3.

Synonyms: ECK1102; JW5161; ycfU
Summary: LolC is a membrane component of the LolCDE lipoprotein export ABC transporter. [More information is available at EcoCyc: G6573].
Function: Part of an ATP-dependent transport system LolCDE responsible for the release of lipoproteins targeted to the outer membrane from the inner membrane. Such a release is dependent of the sorting-signal (absence of an Asp at position 2 of the mature lipoprotein) and of LolA.
Similarity: Belongs to the ABC-4 integral membrane protein family. LolC/E subfamily. {ECO:0000305}.
Subcellular Location: Cell inner membrane; Multi-pass membrane protein.
KEGG pathways: ABC transporters; Lipoprotein-releasing system
GO function: lipoprotein transporter activity (IDA)
GO process: lipoprotein transport (IDA)
GO component: integral component of plasma membrane (IDA); protein complex (IDA)
Domains: LolCE_TM; MacB_PCD; Permease_FtsX-like